Reaction: melibiose [side 1] = melibiose [side 2]
Mass and charge balanced. Transport between compartments.
Compounds:
- melibiose (MNXM1103965; chebi:28053), C12H22O11, charge 0, SMILES OC[C@H]1O[C@H](OC[C@H]2OC(O)[C@H](O)[C@@H](O)[C@@H]2O)[C@H](O)[C@@H](O)[C@H]1O

The same reaction in each source database:
- ModelSEED: Melibiose [inside] = Melibiose [outside]
- ModelSEED: Melibiose [outside] = Melibiose [inside]

Names: melibiose transport via diffusion (extracellular to periplasm); MELIBtex; melibiose transport via diffusion; RXN0-1683.ce.maizeexp.MELIBIOSE_MELIBIOSE; TR_met966_c_m

Source identifiers: ModelSEED rxn08908, ModelSEED rxn28590, ModelSEED rxn33445
MetaNetX MNXR188388
